Reaction catalysed:
- tRNA(Gly) + glycine + ATP = glycyl-tRNA(Gly) + AMP + diphosphate
Rhea reactions: tRNA(Gly) + glycine + ATP = glycyl-tRNA(Gly) + AMP + diphosphate (RHEA:16013)

- Methylorubrum extorquens (strain CM4 / NCIMB 13688) (Methylobacterium extorquens): glyS (B7KUK7)
- Microcystis aeruginosa (strain NIES-843 / IAM M-2473): glyQ (B0JSD7)
- Moorella thermoacetica (strain ATCC 39073 / JCM 9320): glyQ (Q2RKV6), glyS (Q2RKV5)
- Moraxella catarrhalis (Branhamella catarrhalis): glyQ (P77892), glyS (P77891)
- Mus musculus (Mouse): Gars1 (Q9CZD3)
- Mycobacterium bovis (strain ATCC BAA-935 / AF2122/97): glyQS (P67033)
- Mycobacterium tuberculosis (strain ATCC 25618 / H37Rv): glyQS (P9WFV7)
- Mycobacterium tuberculosis (strain CDC 1551 / Oshkosh): glyQS (P9WFV6)
- Mycolicibacterium paratuberculosis (strain ATCC BAA-968 / K-10) (Mycobacterium paratuberculosis): glyQS (Q73Y21)
- Mycolicibacterium vanbaalenii (strain DSM 7251 / JCM 13017 / BCRC 16820 / KCTC 9966 / NRRL B-24157 / PYR-1) (Mycobacterium vanbaalenii): glyQS (A1TBP9)
- Mycoplasma capricolum subsp. capricolum (strain California kid / ATCC 27343 / NCTC 10154): glyQS (Q2SRY5)
- Mycoplasma mycoides subsp. mycoides SC (strain CCUG 32753 / NCTC 10114 / PG1): glyQS (Q6MTE4)
- Mycoplasmoides gallisepticum (strain R(low / passage 15 / clone 2)) (Mycoplasma gallisepticum): glyQS (Q7NB88)
- Mycoplasmoides genitalium (strain ATCC 33530 / DSM 19775 / NCTC 10195 / G37) (Mycoplasma genitalium): glyQS (P47493)
- Mycoplasmoides pneumoniae (strain ATCC 29342 / M129 / Subtype 1) (Mycoplasma pneumoniae): glyQS (P75425)
- Mycoplasmopsis synoviae (strain 53) (Mycoplasma synoviae): glyQS (Q4A5V9)
- Myxococcus xanthus (strain DK1622): glyS (Q1D7R9)
- Natranaerobius thermophilus (strain ATCC BAA-1301 / DSM 18059 / JW/NM-WN-LF): glyQ (B2A1Y5), glyS (B2A1Y6)
- Neisseria gonorrhoeae: glyS (Q50945)
- Neisseria gonorrhoeae (strain ATCC 700825 / FA 1090): glyQ (Q5F4Y8), glyS (Q5F4Y7)
- Neisseria gonorrhoeae (strain NCCP11945): glyQ (B4RJG2), glyS (B4RJG3)
- Neisseria meningitidis serogroup A / serotype 4A (strain DSM 15465 / Z2491): glyQ (P67028), glyS (Q9JW67)
- Neisseria meningitidis serogroup B (strain ATCC BAA-335 / MC58): glyQ (P67029), glyS (Q9JXQ5)
- Neisseria meningitidis serogroup C (strain 053442): glyQ (A9M125), glyS (A9M127)
- Neisseria meningitidis serogroup C / serotype 2a (strain ATCC 700532 / DSM 15464 / FAM18): glyQ (A1KW09), glyS (A1KW08)
- Nitratidesulfovibrio vulgaris (strain ATCC 29579 / DSM 644 / CCUG 34227 / NCIMB 8303 / VKM B-1760 / Hildenborough) (Desulfovibrio vulgaris): glyQ (Q72AU2), glyS (Q72AU3)
- Nitratidesulfovibrio vulgaris (strain DP4) (Desulfovibrio vulgaris): glyQ (A1VCW8), glyS (A1VCW9)
- Nitratidesulfovibrio vulgaris (strain DSM 19637 / Miyazaki F) (Desulfovibrio vulgaris): glyQ (B8DPG0), glyS (B8DPG1)
- Nitratiruptor sp. (strain SB155-2): glyQ (A6Q559)
- Nitrosomonas europaea (strain ATCC 19718 / CIP 103999 / KCTC 2705 / NBRC 14298): glyS (Q82VB0)
- Nitrosomonas eutropha (strain DSM 101675 / C91 / Nm57): glyS (Q0AEY2)
- Nitrosospira multiformis (strain ATCC 25196 / NCIMB 11849 / C 71): glyQ (Q2YBL2)
- Nocardia farcinica (strain IFM 10152): glyQS (Q5YZT7)
- Nostoc punctiforme (strain ATCC 29133 / PCC 73102): glyQ (B2J0V5)
- Nostoc sp. (strain PCC 7120 / SAG 25.82 / UTEX 2576): glyQ (Q8YVJ2), glyS (Q8YPT0)
- Oceanobacillus iheyensis (strain DSM 14371 / CIP 107618 / JCM 11309 / KCTC 3954 / HTE831): glyQ (Q8EPY1), glyS (Q8EPY2)
- Oenococcus oeni (strain ATCC BAA-331 / PSU-1): glyQ (Q04F71), glyS (Q04F69)
- Oleidesulfovibrio alaskensis (strain ATCC BAA-1058 / DSM 17464 / G20) (Desulfovibrio alaskensis): glyQ (Q30ZR5), glyS (Q30ZR6)
- Paracidovorax citrulli (strain AAC00-1) (Acidovorax citrulli): glyQ (A1TUT1), glyS (A1TUT0)
- Paracoccus denitrificans (strain Pd 1222): glyQ (A1AZF6), glyS (A1AZF8)
- Paramagnetospirillum magneticum (strain ATCC 700264 / AMB-1) (Magnetospirillum magneticum): glyS (Q2W3X1)
- Parasynechococcus marenigrum (strain WH8102): glyQ (Q7U5N2)
- Pasteurella multocida (strain Pm70): glyQ (P57904), glyS (P57905)
- Pectobacterium atrosepticum (strain SCRI 1043 / ATCC BAA-672) (Erwinia carotovora subsp. atroseptica): glyQ (Q6DB18), glyS (Q6DB17)
- Pectobacterium carotovorum subsp. carotovorum (strain PC1): glyQ (C6DII8), glyS (C6DII7)
- Pediococcus pentosaceus (strain ATCC 25745 / CCUG 21536 / LMG 10740 / 183-1w): glyQ (Q03F65), glyS (Q03F66)
- Pelobacter propionicus (strain DSM 2379 / NBRC 103807 / OttBd1): glyQ (A1ATI5)
- Pelotomaculum thermopropionicum (strain DSM 13744 / JCM 10971 / SI): glyQ (A5D3W9)
- Persephonella marina (strain DSM 14350 / EX-H1): glyS (C0QUJ3)
- Petrotoga mobilis (strain DSM 10674 / SJ95): glyQ (A9BG54)
- Phenylobacterium zucineum (strain HLK1): glyS (B4R9A9)
- Photobacterium profundum (strain SS9): glyS (Q6LW15)
- Photorhabdus laumondii subsp. laumondii (strain DSM 15139 / CIP 105565 / TT01) (Photorhabdus luminescens subsp. laumondii): glyQ (Q7N9M7), glyS (Q7MB99)
- Picosynechococcus sp. (strain ATCC 27264 / PCC 7002 / PR-6) (Agmenellum quadruplicatum): glyQ (B1XNV4), glyS (B1XK79)
- Polaromonas naphthalenivorans (strain CJ2): glyQ (A1VJD7), glyS (A1VJD8)
- Polaromonas sp. (strain JS666 / ATCC BAA-500): glyQ (Q124E7)
- Polynucleobacter asymbioticus (strain DSM 18221 / CIP 109841 / QLW-P1DMWA-1) (Polynucleobacter necessarius subsp. asymbioticus): glyQ (A4T011)
- Polynucleobacter necessarius subsp. necessarius (strain STIR1): glyQ (B1XS10)
- Pongo abelii (Sumatran orangutan) (Pongo pygmaeus abelii): GARS1 (Q5RBL1)
- Prochlorococcus marinus (strain MIT 9211): glyQ (A9BBH9)
- Prochlorococcus marinus (strain MIT 9215): glyQ (A8G5W1)
- Prochlorococcus marinus (strain MIT 9313): glyQ (Q7V8Q1)
- Prochlorococcus marinus (strain MIT 9515): glyQ (A2BXN1)
- Prochlorococcus marinus (strain NATL1A): glyQ (A2C3W9)
- Prochlorococcus marinus (strain NATL2A): glyQ (Q46JQ9)
- Prochlorococcus marinus (strain SARG / CCMP1375 / SS120): glyQ (Q7VB32)
- Prochlorococcus marinus subsp. pastoris (strain CCMP1986 / NIES-2087 / MED4): glyQ (Q7V0T8)
- Proteus mirabilis (strain HI4320): glyQ (B4EZ94), glyS (B4EZ95)
- Pseudoalteromonas atlantica (strain T6c / ATCC BAA-1087): glyQ (Q15ZY9), glyS (Q15ZZ0)
- Pseudoalteromonas translucida (strain TAC 125): glyQ (Q3IDE6), glyS (Q3IJ28)
- Pseudomonas aeruginosa (strain ATCC 15692 / DSM 22644 / CIP 104116 / JCM 14847 / LMG 12228 / 1C / PRS 101 / PAO1): glyQ (Q9I7B7), glyS (Q9I7B8)
- Pseudomonas aeruginosa (strain LESB58): glyQ (B7V0P4), glyS (B7V0P3)
- Pseudomonas aeruginosa (strain UCBPP-PA14): glyQ (Q02V72), glyS (Q02V73)
- Pseudomonas entomophila (strain DSM 28517 / CCUG 61470 / CECT 7985 / L48): glyQ (Q1IH41), glyS (Q1IH28)
- Pseudomonas fluorescens (strain ATCC BAA-477 / NRRL B-23932 / Pf-5): glyQ (Q4KKR7), glyS (Q4KKR8)
- Pseudomonas fluorescens (strain Pf0-1): glyQ (Q3KKF2), glyS (Q3KKF3)
- Pseudomonas fluorescens (strain SBW25): glyQ (C3KE41), glyS (C3KE40)
- Pseudomonas paraeruginosa (strain DSM 24068 / PA7) (Pseudomonas aeruginosa (strain PA7)): glyQ (A6UX70)
- Pseudomonas putida (strain ATCC 47054 / DSM 6125 / CFBP 8728 / NCIMB 11950 / KT2440): glyQ (Q88RR8), glyS (Q88RR9)
- Pseudomonas putida (strain ATCC 700007 / DSM 6899 / JCM 31910 / BCRC 17059 / LMG 24140 / F1): glyQ (A5VWJ2), glyS (A5VWJ1)
- Pseudomonas putida (strain GB-1): glyQ (B0KF23), glyS (B0KF22)
- Pseudomonas putida (strain W619): glyQ (B1J426), glyS (B1J425)
- Pseudomonas savastanoi pv. phaseolicola (strain 1448A / Race 6) (Pseudomonas syringae pv. phaseolicola (strain 1448A / Race 6)): glyS (Q48QJ1)
- Pseudomonas syringae pv. syringae (strain B728a): glyS (Q500T7)
- Pseudomonas syringae pv. tomato (strain ATCC BAA-871 / DC3000): glyQ (Q88B36), glyS (Q88B35)
- Psychromonas ingrahamii (strain DSM 17664 / CCUG 51855 / 37): glyQ (A1T0Y6), glyS (A1T0Y5)
- Pyrococcus abyssi (strain GE5 / Orsay): glyS (Q9V176)
- Pyrococcus furiosus (strain ATCC 43587 / DSM 3638 / JCM 8422 / Vc1): glyS (Q8U0G2)
- Pyrococcus horikoshii (strain ATCC 700860 / DSM 12428 / JCM 9974 / NBRC 100139 / OT-3): glyS (O59235)
- Ralstonia nicotianae (strain ATCC BAA-1114 / GMI1000) (Ralstonia solanacearum): glyQ (Q8Y211), glyS (Q8Y213)
- Ralstonia pickettii (strain 12J): glyS (B2UFN5)
- Rattus norvegicus (Rat): Gars1 (Q5I0G4)
- Rhizobium etli (strain ATCC 51251 / DSM 11541 / JCM 21823 / NBRC 15573 / CFN 42): glyS (Q2KBT5)
- Rhizobium etli (strain CIAT 652): glyS (B3PRI2)
- Rhizobium johnstonii (strain DSM 114642 / LMG 32736 / 3841) (Rhizobium leguminosarum bv. viciae): glyS (Q1MKQ6)
- Rhizobium leguminosarum bv. trifolii (strain WSM2304): glyQ (B5ZS33)
- Rhizobium meliloti (strain 1021) (Ensifer meliloti) (Sinorhizobium meliloti): glyQ (Q92RL5), glyS (Q92RL2)
- Rhizorhabdus wittichii (strain DSM 6014 / CCUG 31198 / JCM 15750 / NBRC 105917 / EY 4224 / RW1) (Sphingomonas wittichii): glyQ (A5VFX8)
- Rhodopirellula baltica (strain DSM 10527 / NCIMB 13988 / SH1): glyQS (Q7UEU9)
- Rhodopseudomonas palustris (strain BisB18): glyQ (Q20YB4)
- Rhodospirillum centenum (strain ATCC 51521 / SW): glyS (B6INH0)
- Rhodospirillum rubrum (strain ATCC 11170 / ATH 1.1.1 / DSM 467 / LMG 4362 / NCIMB 8255 / S1): glyQ (Q2RQ44), glyS (Q2RQ43)
- Rickettsia africae (strain ESF-5): glyQ (C3PLY5), glyS (C3PLY4)
- Rickettsia akari (strain Hartford): glyQ (A8GQ65), glyS (A8GQ64)
- Rickettsia bellii (strain OSU 85-389): glyQ (A8GUQ3), glyS (A8GUQ4)
- Rickettsia bellii (strain RML369-C): glyQ (Q1RGS3), glyS (Q1RGS4)
- Rickettsia canadensis (strain McKiel): glyQ (A8F072), glyS (A8F071)
- Rickettsia conorii (strain ATCC VR-613 / Malish 7): glyQ (Q92G10), glyS (Q92G11)
- Rickettsia felis (strain ATCC VR-1525 / URRWXCal2) (Rickettsia azadi): glyQ (Q4UJU1), glyS (Q4UJU2)
- Rickettsia massiliae (strain Mtu5): glyQ (A8F2Z1)
- Rickettsia peacockii (strain Rustic): glyQ (C4K2V4), glyS (C4K2V3)
- Rickettsia prowazekii (strain Madrid E): glyQ (Q9ZCB0), glyS (Q9ZCB1)
- Rickettsia rickettsii (strain Iowa): glyQ (B0BVK1)
- Rickettsia rickettsii (strain Sheila Smith): glyQ (A8GU09)
- Rickettsia typhi (strain ATCC VR-144 / Wilmington): glyQ (Q68VR3), glyS (Q68VR4)
- Rippkaea orientalis (strain PCC 8801 / RF-1) (Cyanothece sp. (strain PCC 8801)): glyQ (B7K0B0)
- Ruegeria sp. (strain TM1040) (Silicibacter sp.): glyS (Q1GE74)
- Ruminiclostridium cellulolyticum (strain ATCC 35319 / DSM 5812 / JCM 6584 / H10) (Clostridium cellulolyticum): glyQS (B8I2Z6)
- Ruthia magnifica subsp. Calyptogena magnifica: glyS (A1AWZ5)
- Saccharomyces cerevisiae (strain ATCC 204508 / S288c) (Baker's yeast): GRS2 (Q06817), GRS1 (P38088)
- Saccharophagus degradans (strain 2-40 / ATCC 43961 / DSM 17024): glyQ (Q21PU3)
- Salmonella agona (strain SL483): glyQ (B5EX66), glyS (B5EX65)
- Salmonella arizonae (strain ATCC BAA-731 / CDC346-86 / RSK2980): glyQ (A9MLF6), glyS (A9MLF8)
- Salmonella choleraesuis (strain SC-B67): glyQ (Q57IG5), glyS (Q57IG6)
- Salmonella dublin (strain CT_02021853): glyQ (B5FLD0), glyS (B5FLC9)
- Salmonella enteritidis PT4 (strain P125109): glyQ (B5R4P3), glyS (B5R4P2)
- Salmonella gallinarum (strain 287/91 / NCTC 13346): glyQ (B5RGM1), glyS (B5RGM2)
- Salmonella heidelberg (strain SL476): glyQ (B4T946), glyS (B4T945)
- Salmonella newport (strain SL254): glyQ (B4SWK2), glyS (B4SWK1)
- Salmonella paratyphi A (strain AKU_12601): glyQ (B5BHU2), glyS (B5BHU1)
- Salmonella paratyphi A (strain ATCC 9150 / SARB42): glyQ (Q5PLN1), glyS (Q5PLN2)
- Salmonella paratyphi B (strain ATCC BAA-1250 / SPB7): glyS (A9MUU1)
- Salmonella paratyphi C (strain RKS4594): glyQ (C0Q1B7), glyS (C0Q1B6)
- Salmonella schwarzengrund (strain CVM19633): glyQ (B4TZ50), glyS (B4TZ49)
- Salmonella typhi: glyQ (Q8Z2B4), glyS (Q8Z2B3)
- Salmonella typhimurium (strain LT2 / SGSC1412 / ATCC 700720): glyQ (Q8ZL95), glyS (Q8ZL96)
- Schizosaccharomyces pombe (strain 972 / ATCC 24843) (Fission yeast): grs1 (Q10179)
- Serratia proteamaculans (strain 568): glyQ (A8G7T9), glyS (A8G7U0)
- Shewanella amazonensis (strain ATCC BAA-1098 / SB2B): glyQ (A1S1I2), glyS (A1S1I1)
- Shewanella baltica (strain OS155 / ATCC BAA-1091): glyQ (A3CYI7), glyS (A3CYI6)
- Shewanella baltica (strain OS185): glyQ (A6WH93), glyS (A6WH92)
- Shewanella baltica (strain OS195): glyQ (A9KU84), glyS (A9KU83)
- Shewanella baltica (strain OS223): glyQ (B8E3Q6), glyS (B8E3Q5)
- Shewanella denitrificans (strain OS217 / ATCC BAA-1090 / DSM 15013): glyQ (Q12TC0), glyS (Q12TC1)
- Shewanella frigidimarina (strain NCIMB 400): glyQ (Q08A45), glyS (Q08A46)
- Shewanella halifaxensis (strain HAW-EB4): glyQ (B0TLB0), glyS (B0TLA9)
- Shewanella loihica (strain ATCC BAA-1088 / PV-4): glyQ (A3Q8T5), glyS (A3Q8T4)
- Shewanella oneidensis (strain ATCC 700550 / JCM 31522 / CIP 106686 / LMG 19005 / NCIMB 14063 / MR-1): glyQ (Q8EKS5), glyS (Q8EKS6)
- Shewanella pealeana (strain ATCC 700345 / ANG-SQ1): glyS (A8GYE8)
- Shewanella piezotolerans (strain WP3 / JCM 13877): glyQ (B8CH77), glyS (B8CH76)
- Shewanella putrefaciens (strain CN-32 / ATCC BAA-453): glyQ (A4Y1B0), glyS (A4Y1A9)
- Shewanella sediminis (strain HAW-EB3): glyS (A8FP54)
- Shewanella sp. (strain ANA-3): glyQ (A0KR43), glyS (A0KR42)
- Shewanella sp. (strain MR-4): glyQ (Q0HPC6), glyS (Q0HPC7)
- Shewanella sp. (strain MR-7): glyQ (Q0I0U0), glyS (Q0I0U1)
- Shewanella sp. (strain W3-18-1): glyQ (A1RDW5), glyS (A1RDW4)
- Shewanella woodyi (strain ATCC 51908 / MS32): glyS (B1KCY4)
- Shigella boydii serotype 18 (strain CDC 3083-94 / BS512): glyQ (B2U565), glyS (B2U566)
- Shigella boydii serotype 4 (strain Sb227): glyQ (Q31V61), glyS (Q31V62)
- Shigella dysenteriae serotype 1 (strain Sd197): glyQ (Q328M0), glyS (Q328L9)
- Shigella flexneri: glyQ (P67027), glyS (Q83J38)
- Shigella flexneri serotype 5b (strain 8401): glyQ (Q0SY79), glyS (Q0SY78)
- Shigella sonnei (strain Ss046): glyQ (Q3YVU1), glyS (Q3YVU0)
- Shouchella clausii (strain KSM-K16) (Alkalihalobacillus clausii): glyQ (Q5WHD6), glyS (Q5WHD5)
- Sinorhizobium fredii (strain NBRC 101917 / NGR234): glyS (C3MHD5)
- Sinorhizobium medicae (strain WSM419) (Ensifer medicae): glyS (A6U6P3)
- Sodalis glossinidius (strain morsitans): glyQ (Q2NX39), glyS (Q2NX38)
- Solidesulfovibrio magneticus (strain ATCC 700980 / DSM 13731 / RS-1) (Desulfovibrio magneticus): glyQ (C4XS53), glyS (C4XS54)
- Sorangium cellulosum (strain So ce56) (Polyangium cellulosum (strain So ce56)): glyQ (A9GUD0)
- Staphylococcus aureus (strain COL): glyQS (Q5HFJ5)
- Staphylococcus aureus (strain JH1): glyQS (A6U237)
- Staphylococcus aureus (strain JH9): glyQS (A5IT93)
- Staphylococcus aureus (strain MRSA252): glyQS (Q6GGD5)
- Staphylococcus aureus (strain MSSA476): glyQS (Q6G902)
- Staphylococcus aureus (strain MW2): glyQS (P67035)
- Staphylococcus aureus (strain Mu3 / ATCC 700698): glyQS (A7X2W2)
- Staphylococcus aureus (strain Mu50 / ATCC 700699): glyQS (P67034)
- Staphylococcus aureus (strain N315): glyQS (P99129)
- Staphylococcus aureus (strain NCTC 8325 / PS 47): glyQS (Q2FY08)
- Staphylococcus aureus (strain Newman): glyQS (A6QHA8)
- Staphylococcus aureus (strain USA300 / TCH1516): glyQS (A8Z4A4)
- Staphylococcus aureus (strain USA300): glyQS (Q2FGF8)
- Staphylococcus aureus (strain bovine RF122 / ET3-1): glyQS (Q2YT14)
- Staphylococcus carnosus (strain TM300): glyQS (B9DNL1)
- Staphylococcus epidermidis (strain ATCC 12228 / FDA PCI 1200): glyQS (Q8CSD5)
- Staphylococcus epidermidis (strain ATCC 35984 / DSM 28319 / BCRC 17069 / CCUG 31568 / BM 3577 / RP62A): glyQS (Q5HNY2)
- Staphylococcus haemolyticus (strain JCSC1435): glyQS (Q4L6R5)
- Staphylococcus saprophyticus subsp. saprophyticus (strain ATCC 15305 / DSM 20229 / NCIMB 8711 / NCTC 7292 / S-41): glyQS (Q49Y08)
- Stenotrophomonas maltophilia (strain K279a): glyQ (B2FP48)
- Stenotrophomonas maltophilia (strain R551-3): glyQ (B4SNR2)
- Streptococcus agalactiae serotype III (strain NEM316): glyQ (Q8CX31), glyS (Q8CX30)
- Streptococcus agalactiae serotype Ia (strain ATCC 27591 / A909 / CDC SS700): glyQ (Q3K3B1), glyS (Q3K3A9)
- Streptococcus agalactiae serotype V (strain ATCC BAA-611 / 2603 V/R): glyQ (Q8E1T5), glyS (Q8E1T3)
- Streptococcus equi subsp. equi (strain 4047): glyQ (C0M953), glyS (C0M9J7)
- Streptococcus equi subsp. zooepidemicus (strain H70): glyQ (C0MDQ4), glyS (C0MDQ3)
- Streptococcus equi subsp. zooepidemicus (strain MGCS10565): glyQ (B4U1J1)
- Streptococcus gordonii (strain Challis / ATCC 35105 / BCRC 15272 / CH1 / DL1 / V288): glyQ (A8AVS4), glyS (A8AVS5)
- Streptococcus mutans serotype c (strain ATCC 700610 / UA159): glyQ (Q8CWY6), glyS (Q8CWY5)
- Streptococcus pneumoniae (strain 70585): glyQ (C1C871), glyS (C1C870)
- Streptococcus pneumoniae (strain ATCC 700669 / Spain 23F-1): glyQ (B8ZL21), glyS (B8ZL20)
- Streptococcus pneumoniae (strain ATCC BAA-255 / R6): glyQ (Q8DP65), glyS (Q8DP66)
- Streptococcus pneumoniae (strain CGSP14): glyQ (B2IQU2), glyS (B2IQU1)
- Streptococcus pneumoniae (strain Hungary19A-6): glyQ (B1ICQ6), glyS (B1ICQ5)
- Streptococcus pneumoniae (strain JJA): glyQ (C1CF58), glyS (C1CF57)
- Streptococcus pneumoniae (strain P1031): glyQ (C1CLH5), glyS (C1CLH4)
- Streptococcus pneumoniae (strain Taiwan19F-14): glyQ (C1CQP3), glyS (C1CQP4)
- Streptococcus pneumoniae serotype 19F (strain G54): glyQ (B5E643), glyS (B5E642)
- Streptococcus pneumoniae serotype 2 (strain D39 / NCTC 7466): glyQ (Q04JM7), glyS (Q04JM8)
- Streptococcus pneumoniae serotype 4 (strain ATCC BAA-334 / TIGR4): glyQ (Q97PW5), glyS (Q97PW6)
- Streptococcus pyogenes serotype M1: glyQ (Q99YI3), glyS (Q99YI4)
- Streptococcus pyogenes serotype M12 (strain MGAS2096): glyQ (Q1JAE8)
- Streptococcus pyogenes serotype M12 (strain MGAS9429): glyQ (Q1JKJ9), glyS (Q1JKK0)
- Streptococcus pyogenes serotype M18 (strain MGAS8232): glyQ (Q8NZW6), glyS (Q8NZW7)
- Streptococcus pyogenes serotype M2 (strain MGAS10270): glyQ (Q1JFJ0), glyS (Q1JFJ1)
- Streptococcus pyogenes serotype M28 (strain MGAS6180): glyQ (Q48RX2), glyS (Q48RX3)
- Streptococcus pyogenes serotype M3 (strain ATCC BAA-595 / MGAS315): glyQ (P0DG36), glyS (P0DG38)
- Streptococcus pyogenes serotype M3 (strain SSI-1): glyQ (P0DG37), glyS (P0DG39)
- Streptococcus pyogenes serotype M4 (strain MGAS10750): glyQ (Q1J5E0), glyS (Q1J5E1)
- Streptococcus pyogenes serotype M49 (strain NZ131): glyQ (B5XMN0), glyS (B5XMM9)
- Streptococcus pyogenes serotype M5 (strain Manfredo): glyQ (A2RD23), glyS (A2RD24)
- Streptococcus pyogenes serotype M6 (strain ATCC BAA-946 / MGAS10394): glyQ (Q5XAJ5), glyS (Q5XAJ6)
- Streptococcus sanguinis (strain SK36): glyQ (A3CQ06), glyS (A3CQ05)
- Streptococcus suis (strain 05ZYH33): glyQ (A4VX92), glyS (A4VX91)
- Streptococcus suis (strain 98HAH33): glyQ (A4W3J5), glyS (A4W3J4)
- Streptococcus thermophilus (strain ATCC BAA-250 / LMG 18311): glyQ (Q5M5H3)
- Streptococcus thermophilus (strain ATCC BAA-491 / LMD-9): glyQ (Q03LV7), glyS (Q03LV6)
- Streptococcus thermophilus (strain CNRZ 1066): glyQ (Q5M0Y6)
- Streptococcus uberis (strain ATCC BAA-854 / 0140J): glyQ (B9DV93), glyS (B9DV92)
- Streptomyces avermitilis (strain ATCC 31267 / DSM 46492 / JCM 5070 / NBRC 14893 / NCIMB 12804 / NRRL 8165 / MA-4680): glyQS (Q82BR9)
- Streptomyces coelicolor (strain ATCC BAA-471 / A3(2) / M145): glyQS (Q9L2H9)
- Stutzerimonas stutzeri (strain A1501) (Pseudomonas stutzeri): glyS (A4VFG6)
- Sulfurihydrogenibium sp. (strain YO3AOP1): glyQ (B2V9P8), glyS (B2V9P9)
- Sulfurimonas denitrificans (strain ATCC 33889 / DSM 1251) (Thiomicrospira denitrificans (strain ATCC 33889 / DSM 1251)): glyQ (Q30PF0)
- Sulfurovum sp. (strain NBC37-1): glyQ (A6Q760)
- Synechococcus elongatus (strain ATCC 33912 / PCC 7942 / FACHB-805) (Anacystis nidulans R2): glyQ (Q31KD2)
- Synechococcus sp. (strain ATCC 27144 / PCC 6301 / SAUG 1402/1) (Anacystis nidulans): glyQ (Q5N1I3)
- Synechococcus sp. (strain CC9605): glyQ (Q3ALF2)
- Synechococcus sp. (strain CC9902): glyQ (Q3AWZ4)
- Synechococcus sp. (strain WH7803): glyQ (A5GMN1)
- Synechocystis sp. (strain ATCC 27184 / PCC 6803 / Kazusa): glyQ (Q55716), glyS (Q55690)
- Syntrophobacter fumaroxidans (strain DSM 10017 / MPOB): glyQ (A0LL24)
- Syntrophomonas wolfei subsp. wolfei (strain DSM 2245B / Goettingen): glyQ (Q0AWT5), glyS (Q0AWT6)
- Syntrophotalea carbinolica (strain DSM 2380 / NBRC 103641 / GraBd1) (Pelobacter carbinolicus): glyQ (Q3A8N6), glyS (Q3A8N5)
- Syntrophus aciditrophicus (strain SB): glyQ (Q2LVI0), glyS (Q2LVI9)
- Teredinibacter turnerae (strain ATCC 39867 / T7901): glyQ (C5BKP0)
- Thermobifida fusca (strain YX): glyQS (Q47RL8)
- Thermococcus gammatolerans (strain DSM 15229 / JCM 11827 / EJ3): glyS (C5A1H0)
- Thermococcus kodakarensis (strain ATCC BAA-918 / JCM 12380 / KOD1) (Pyrococcus kodakaraensis (strain KOD1)): glyS (Q5JID8)
- Thermococcus sibiricus (strain DSM 12597 / MM 739): glyS (C6A317)
- Thermodesulfovibrio yellowstonii (strain ATCC 51303 / DSM 11347 / YP87): glyQ (B5YJ13), glyS (B5YJ12)
- Thermomicrobium roseum (strain ATCC 27502 / DSM 5159 / P-2): glyQS (B9L0I4)
- Thermosynechococcus vestitus (strain NIES-2133 / IAM M-273 / BP-1): glyQ (Q8DK36)
- Thermotoga maritima (strain ATCC 43589 / DSM 3109 / JCM 10099 / NBRC 100826 / MSB8): glyQ (Q9WY59), glyS (Q9WY60)
- Thermotoga neapolitana (strain ATCC 49049 / DSM 4359 / NBRC 107923 / NS-E): glyQ (B9K6R2), glyS (B9K6R1)
- Thermotoga petrophila (strain ATCC BAA-488 / DSM 13995 / JCM 10881 / RKU-1): glyQ (A5IKK5), glyS (A5IKK4)
- Thermotoga sp. (strain RQ2): glyQ (B1L9T6), glyS (B1L9T5)
- Thermus thermophilus (strain ATCC 27634 / DSM 579 / HB8): glyQS (P56206)
- Thermus thermophilus (strain ATCC BAA-163 / DSM 7039 / HB27): glyQS (Q72L85)
- Thiobacillus denitrificans (strain ATCC 25259 / T1): glyQ (Q3SGE9), glyS (Q3SGF0)
- Tolumonas auensis (strain DSM 9187 / NBRC 110442 / TA 4): glyQ (C4L763), glyS (C4L762)
- Treponema denticola (strain ATCC 35405 / DSM 14222 / CIP 103919 / JCM 8153 / KCTC 15104): glyQS (Q73RR5)
- Treponema pallidum (strain DSM 117211 / Nichols): glyQS (O83678)
- Treponema pallidum subsp. pallidum (strain SS14): glyQS (B2S3R1)
- Trichlorobacter lovleyi (strain ATCC BAA-1151 / DSM 17278 / SZ) (Geobacter lovleyi): glyQ (B3E622), glyS (B3E621)
- Trichodesmium erythraeum (strain IMS101): glyQ (Q10XW9), glyS (Q10WA6)
- Trichormus variabilis (strain ATCC 29413 / PCC 7937) (Anabaena variabilis): glyQ (Q3M502)
- Ureaplasma parvum serovar 3 (strain ATCC 27815 / 27 / NCTC 11736): glyQS (B1AJD3)
- Ureaplasma parvum serovar 3 (strain ATCC 700970): glyQS (Q9PPZ7)
- Ureaplasma urealyticum serovar 10 (strain ATCC 33699 / Western): glyQS (B5ZC00)
- Variovorax paradoxus (strain S110): glyQ (C5CM90)
- Vesicomyosocius okutanii subsp. Calyptogena okutanii (strain HA): glyS (A5CW91)
- Vibrio atlanticus (strain LGP32) (Vibrio splendidus (strain Mel32)): glyQ (B7VGK7), glyS (B7VGK6)
- Vibrio campbellii (strain ATCC BAA-1116): glyQ (A7N1D9), glyS (A7N1D8)
- Vibrio cholerae serotype O1 (strain ATCC 39315 / El Tor Inaba N16961): glyQ (Q9KVW7), glyS (Q9KVW8)
- Vibrio cholerae serotype O1 (strain ATCC 39541 / Classical Ogawa 395 / O395): glyS (A5F487)
- Vibrio cholerae serotype O1 (strain M66-2): glyS (C3LP93)
- Vibrio parahaemolyticus serotype O3:K6 (strain RIMD 2210633): glyQ (Q87TP7), glyS (Q87TP8)
- Vibrio vulnificus (strain CMCP6): glyQ (Q8DDJ8), glyS (Q8DDJ7)
- Vibrio vulnificus (strain YJ016): glyQ (Q7MQI7), glyS (Q7MQI8)
- Wigglesworthia glossinidia brevipalpis: glyQ (Q8D1W3)
- Wolinella succinogenes (strain ATCC 29543 / DSM 1740 / CCUG 13145 / JCM 31913 / LMG 7466 / NCTC 11488 / FDC 602W) (Vibrio succinogenes): glyQ (Q7M7S2)
- Xanthomonas campestris pv. campestris (strain 8004): glyQ (Q4UP07), glyS (Q4UP08)
- Xanthomonas campestris pv. campestris (strain ATCC 33913 / DSM 3586 / NCPPB 528 / LMG 568 / P 25): glyQ (Q8P3I4), glyS (Q8P3I5)
- Xanthomonas campestris pv. campestris (strain B100): glyQ (B0RYX4), glyS (B0RYX3)
- Xanthomonas citri pv. citri (strain 306): glyQ (Q8PEX9)
- Xanthomonas euvesicatoria pv. vesicatoria (strain 85-10) (Xanthomonas campestris pv. vesicatoria): glyQ (Q3BMH1)
- Xanthomonas oryzae pv. oryzae (strain MAFF 311018): glyQ (Q2NXS9)
- Xanthomonas oryzae pv. oryzae (strain PXO99A): glyQ (B2SII2)
- Xylella fastidiosa (strain 9a5c): glyQ (Q9PC25), glyS (Q9PC26)
- Xylella fastidiosa (strain M12): glyQ (B0U7B1), glyS (B0U7B2)
- Xylella fastidiosa (strain M23): glyQ (B2I4M8), glyS (B2I4M9)
- Xylella fastidiosa (strain Temecula1 / ATCC 700964): glyQ (Q87D46), glyS (Q87D45)
- Yersinia enterocolitica serotype O:8 / biotype 1B (strain NCTC 13174 / 8081): glyQ (A1JT51), glyS (A1JT50)
- Yersinia pestis: glyQ (Q8Z9W6), glyS (Q8Z9W7)
- Yersinia pestis (strain Pestoides F): glyQ (A4TGN6), glyS (A4TGN7)
- Yersinia pestis bv. Antiqua (strain Angola): glyQ (A9R4G0), glyS (A9R4F9)
- Yersinia pestis bv. Antiqua (strain Antiqua): glyQ (Q1C3J9), glyS (Q1C3J8)
- Yersinia pestis bv. Antiqua (strain Nepal516): glyQ (Q1CD85), glyS (Q1CD86)
- Yersinia pseudotuberculosis serotype I (strain IP32953): glyQ (Q663V9), glyS (Q663V8)
- Yersinia pseudotuberculosis serotype IB (strain PB1/+): glyQ (B2K7F7), glyS (B2K7F8)
- Yersinia pseudotuberculosis serotype O:1b (strain IP 31758): glyQ (A7FP96), glyS (A7FP95)
- Yersinia pseudotuberculosis serotype O:3 (strain YPIII): glyQ (B1JH06), glyS (B1JH07)
- Zymomonas mobilis subsp. mobilis (strain ATCC 31821 / ZM4 / CP4): glyQ (Q5NMJ1)

This is EC 6.1.1.14, glycine--tRNA ligase.
Other names: glycyl translase; glycyl-tRNA synthetase
Class: Ligases (EC 6.-.-.-) > Forming carbon-oxygen bonds (EC 6.1.-.-) > Ligases forming aminoacyl-tRNA and related compounds (EC 6.1.1.-) (part 2 of 2)
